Causal activity model. Organism: Homo sapiens.

1. serotonin-gated monoatomic cation channel activity, enabled by HTR3A [direct assay: PMID 10521471]
   occurs in: plasma membrane [PMID 9950429]
   part of: serotonin-gated cation-selective signaling pathway [PMID 10521471]
   small-molecule activator (+): serotonin(1+)

Gene products: HTR3A

Model: HTR3A is a serotonin-activated cation-selective channel (Human).